SATB1 (SATB homeobox 1)
Signalling relations curated in SPIKE. Organism: Homo sapiens.

- Interacts with: SMARCA5 (IP) [PMID 16189514]; UBE2I (IP) [PMID 16189514, 16713569]; HDAC1 (IP) [PMID 16189514]